Immune Resistance Mechanisms
Perspectives of Targeting Autophagy as an Adjuvant to Anti-PD-1/PD-L1 Therapy for Colorectal Cancer Treatment. Nasrah ALKhemeiri, et al. Cells. 2025 May;14(10). PMC12110659, F1

Immune Resistance Mechanisms. (A) Immunosuppressive Cells and Cytokines: Recruitment of Tregs, MDSCs, TAMs; secretion of IL-10, TGF-β, VEGF suppresses anti-tumor immune responses. (B) MHC/HLA-1 Degradation: Downregulation of MHC I; mutations in antigen-processing machinery, impaired antigen presentation, and immune recognition. (C) Signaling Pathway Mutations: JAK/STAT mutations: disrupt IFN-γ signaling, reducing PD-L1 upregulation or the immune-activating effects of interferons, promoting immune evasion and tumor survival. (D) Dynamic Changes of PD-L1 Expression: Tumors increase PD-L1 expression in response to inflammatory signals in the microenvironment. Tumors may downregulate PD-L1 expression temporarily to avoid detection by PD-1/PD-L1-targeting immunotherapies, enabling tumors to escape immune detection while adapting to changes in the immune microenvironment or therapy. (E) Genetic Mutations: Tumor cells acquire genetic mutations that directly or indirectly impact immune recognition and response. Drives immune evasion and resistance to immune checkpoint inhibitors. High mutational burden generates neoantigens that recruit the immune system, but certain mutations (e.g., in β2-microglobulin or JAK1/2) suppress immune recognition and response. NKT: natural killer T-cells, MDSC: myeloid-derived suppressor cells, TAMs: tumor associated macrophages, M2: macrophages, Th2: T helper cells, NK: natural killer cells, Tregs: regulatory T-cells, IL: interleukin, ILC2: type-2 innate lymphoid cells, MHC1: major histocompatibility complex, HLA: human leukocyte antigen, IFN-γ: interferon gamma, JAKs: Janus kinases, STAT: signal transducer and activator of transcription, IFNGR: interferon–gamma receptor, IRF1: interferon regulatory factor 1

Automatic matches of the figure's words to Homo sapiens gene names (unchecked): IL13, IL18, IL6, IL4, CCL28, IL10, IL5, JAK2, IRF1
